Ortholog: UDP-N-acetyl-2-amino-2-deoxyglucuronate dehydrogenase
KEGG ortholog K13020
Symbol: wlbA, bplA
EC: 1.1.1.335

Reactions catalysed
UDP-N-acetyl-2-amino-2-deoxy-D-glucuronate + NAD+ <=> UDP-2-acetamido-2-deoxy-alpha-D-ribo-hex-3-uluronate + NADH + H+ (R10140)

Pathways
O-Antigen nucleotide sugar biosynthesis (map00541)
Metabolic pathways (map01100)
Biosynthesis of nucleotide sugars (map01250)

Modules
UDP-ManNAc3NAcA biosynthesis, UDP-GlcNAc => UDP-ManNAc3NAcA (M01035)

Functional classification
Enzymes > 1. Oxidoreductases > 1.1  Acting on the CH-OH group of donors > 1.1.1  With NAD+ or NADP+ as acceptor > 1.1.1.335  UDP-N-acetyl-2-amino-2-deoxyglucuronate dehydrogenase

Cross-references
COG: COG0673

References
Thoden JB and Holden HM. Biochemical and structural characterization of WlbA from Bordetella pertussis and Chromobacterium violaceum: enzymes required for the biosynthesis of 2,3-diacetamido-2,3-dideoxy-D-mannuronic acid. Biochemistry 50:1483-91 (2011) doi:10.1021/bi101871f
